Pathway figure: Our model for the mechanism of anti-CD63 inhibition
Paper: Anti-CD63 antibodies suppress IgE-dependent allergic reactions in vitro and in vivo. Stefan Kraft, et al. J Exp Med. 2005 Feb 7;201(3):385-396. PMC2213034, F8
Automatic matches of the figure's words to Homo sapiens gene names (unchecked): CD63, FYN, LYN, SYK, GAB2, PDK1
Automatic matches of the figure's words to Mus musculus gene names (unchecked): Cd63, Fyn, Lyn, Syk, Gab2, Pdk1

Caption: Schematic representation of our model for the mechanism of anti-CD63 inhibition. The Lyn–Ca2+-dependent signaling pathway for degranulation is shown in gray. The Ca2+-independent PI3K–Gab2–PKCδ signaling pathway shared with the integrin–tetraspanin complex is shown in black and yellow. Mechanism 1 (steric hindrance of integrin binding to their ECM substrates) is represented in green. Mechanism 2 (general disruption of the membrane complexes containing CD63) is represented in blue. Mechanism 3 (sequestration of PI4K) is represented in red.
